Root hair, root
Zea mays, GreenCells

Tissue: root

Published markers (1):
- Zm00001d042961: RTH5; https://doi.org/10.1016/j.cj.2022.02.004
